DKFZP781A0677: pathway-derived functional interactions
Reactome functional interaction network. Organism: Homo sapiens.

- DKFZP781A0677 is functionally linked, without direction, to [same complex, shared input] YWHAH.
- DKFZP781A0677 is functionally linked, without direction, to [same reaction] MAPK3.